Chemoenzymatic synthesis of the next generation of ultralow MW heparin therapeutics
Chemoenzymatic synthesis of the next generation of ultralow MW heparin therapeutics. Sayaka Masuko, et al. Future Med Chem. ;4(3):289-296. PMC3320513, F2

The arrows indicate the direction of the coagulation cascade (from activation to fibrin clot formation). The lines passing through AT show the points in the pathway inhibited by heparin, low and ultralow MW heparins through their interactions with AT. The thinner line passing through AT indicates the low level of thrombin inhibition by low MW heparins. AT: Anti-thrombin III; LMWH: Low MW heparin; ULMWH: Ultralow MW heparin.

Text mining of the figure suggests these Homo sapiens genes: FGG, FGA, FGB
